Pathway figure: Peptidase inhibitor (PI16) impairs bladder cancer metastasis by inhibiting NFKB activation via disrupting multiple-site ubiquitination of NEMO
Paper: Peptidase inhibitor (PI16) impairs bladder cancer metastasis by inhibiting NF-κB activation via disrupting multiple-site ubiquitination of NEMO. Xiangqin Kuang, et al. Cell Mol Biol Lett. 2023;28:62. PMC10388466, F7
Possible Homo sapiens genes, matched automatically to the figure's text: PI16, SHARPIN, ANXA1

Caption: Proposed model diagram of PI16 inhibition of NF-κB signalling pathway and BLCA metastasis
